EC 4.2.2.3: mannuronate-specific alginate lyase (BRENDA) (part 7 of 9)
Reaction: R2-beta-D-mannuronic acid-R1 = R2-OH + 4-deoxy-alpha-L-erythro-hex-4-enopyranuronosyl-R1

Sim, S.J.; Baik, K.S.; Park, S.C.; Choe, H.N.; Seong, C.N.; Shin, T.S.; Woo, H.C.; Cho, J.Y.; Kim, D. Characterization of alginate lyase gene using a metagenomic library constructed from the gut microflora of abalone (2012), J. Ind. Microbiol. Biotechnol., 39, 585-593.
Organisms: Klebsiella pneumoniae
Protein: alyA (Q59478) (subsp. aerogenes, isolated from the gut of abalone from the South Sea near Yeosu in the Republic of Korea)
Natural substrates and products: sodium alginate -> ?
Substrates and products: poly(beta-D-manuronate) -> ? (AlyDW11 prefers poly(beta-D-mannuronate) as a substrate over poly(alpha-L-guluronate)); sodium alginate -> ? (profiles of alginate oligomers are obtained by digestion of alginate with an alginate lyase AlyDW11, overview. The enzyme has endolytic activity and prefers poly(beta-D-mannuronate) over poly(alpha-L-guluronate))
Metals and ions: no or poor effects by CaCl2 and NaCl at 1 mM
Activators (+): AgNO3 (activates 31% at 1 mM); CoCl2 (activates 8% at 1 mM)
Inhibitors (-): EDTA (25% inhibition at 1 mM); FeSO4 (10% inhibition at 1 mM); KCl (weak inhibition at 1 mM); MgCl2 (weak inhibition at 1 mM); MgSO4 (weak inhibition at 1 mM)
Localisation: extracellular (the enzyme is secreted)
pH optimum: 7
Temperature optimum: 45 °C
Stability: AlyDW11 contains three highly conserved regions, RSEL, QIH, and YFKAGVYNQ, which may act to stabilize the three-dimensional conformation and function of the alginate lyase
Cloning: DNA and amino acid sequence determination and analysis, lambda phage display, sequence comparisons
Names used: alginate lyase; AlyDW11; M block-specific polymannuronate lyase

Ravanal, M.; Sharma, S.; Gimpel, J.; Reveco-Urzua, F.; Overland, M.; Horn, S.; Lienqueo, M. The role of alginate lyases in the enzymatic saccharification of brown macroalgae, Macrocystis pyrifera and Saccharina latissima (2017), Algal Res., 26, 287-293 .
Organisms: Microbulbifer sp. 6532A, Pseudoalteromonas elyakovii
Protein: E7FLJ9 [Microbulbifer sp. 6532A]; aly (Q9Z6D6) [Pseudoalteromonas elyakovii]
Localisation: extracellular [Pseudoalteromonas elyakovii, Microbulbifer sp. 6532A]
Application: degradation enzymatical saccharification of acid pretreated and untreated brown macroalgae, first at pH 7.5, 25°C for 12 h with a blend of recombinant alginate and oligoalginate lyases, then at pH 5.2 using a commercial cellulase cocktail. The use of recombinant alginate lyases and oligoalginate lyases in combination with cellulases increases the release of glucose from untreated seaweed. For saccharification of pretreated algae, only cellulases are needed to achieve high glucose yields [Pseudoalteromonas elyakovii, Microbulbifer sp. 6532A]
Names used: ALY [Pseudoalteromonas elyakovii]

Badur, A.H.; Jagtap, S.S.; Yalamanchili, G.; Lee, J.K.; Zhao, H.; Rao, C.V. Alginate lyases from alginate-degrading Vibrio splendidus 12B01 are endolytic (2015), Appl. Environ. Microbiol., 81, 1865-1873 .
Organisms: Vibrio splendidus, Vibrio splendidus 12B01
Protein: A3UR40, A3UR41 [Vibrio splendidus, Vibrio splendidus 12B01]
Substrates and products: alginate -> unsaturated algino-oligosaccharides [Vibrio splendidus, Vibrio splendidus 12B01]; isoforms AlyA and AlyB principally cleave the beta-1,4 bonds between beta-D-mannuronate and alpha-L-guluronate and subunits [Vibrio splendidus, Vibrio splendidus 12B01]; isoforms AlyD and AlyE principally cleave the alpha-1,4 bonds involving alpha-L-guluronate subunits [Vibrio splendidus, Vibrio splendidus 12B01]
Metals and ions: Ca2+ (1 mM, 1.2fold increase in enzymatic activity) [Vibrio splendidus]; Ca2+ (1 mM, 1.5fold increase in enzymatic activity) [Vibrio splendidus]; Na+ (up to 10fold increase in activity, optimum concentration 1 M) [Vibrio splendidus]; Na+ (up to 3fold increase in activity, optimum concentration 400 mM) [Vibrio splendidus]
Inhibitors (-): Co2+ (1 mM, about 20% of initial activity) [Vibrio splendidus]
KM: 0.022 mM for alginate (pH 7.5, 25°C) [Vibrio splendidus]; 0.036 mM for alginate (pH 8.5, 25°C) [Vibrio splendidus]
kcat: 0.6 s-1 for alginate (pH 8.5, 25°C) [Vibrio splendidus]; 3.7 s-1 for alginate (pH 7.5, 25°C) [Vibrio splendidus]
Subunits: monomer (1 * 57500, calculated from sequence, 1 * 62000, SDS-PAGE) [Vibrio splendidus]; monomer (1 * 67400, calculated from sequence, 1 * 70000, SDS-PAGE) [Vibrio splendidus]
Molecular weight: 59000 Da (gel filtration) [Vibrio splendidus]; 68200 Da (gel filtration) [Vibrio splendidus]
pH optimum: 7.5 [Vibrio splendidus]; 8.5 [Vibrio splendidus]
Temperature optimum: 20-25 °C [Vibrio splendidus]; 25 °C [Vibrio splendidus]
Cloning: expression in Escherichia coli [Vibrio splendidus]
Purification: recombinant protein [Vibrio splendidus]
Names used: AlyA [Vibrio splendidus]; AlyB [Vibrio splendidus]; V12B01_24254 [Vibrio splendidus]; V12B01_24259 [Vibrio splendidus]

Cheng, Y.; Wang, D.; Gu, J.; Li, J.; Liu, H.; Li, F.; Han, W. Biochemical characteristics and variable alginate-degrading modes of a novel bifunctional endolytic alginate lyase (2017), Appl. Environ. Microbiol., 83, e01608 .
Organisms: Flammeovirga sp. MY04
Protein: A0A1B1FUW4 (bifunctional alginate lyase, catalyzes the reactions of EC 4.2.2.3 and EC 4.2.2.11)
Substrates and products: alginate -> unsaturated algino-oligosaccharides; Aly1 is a bifunctional alginate lyase and prefers L-guluronate to D-mannuronate. Tetrasaccharide-size fractions are the smallest substrates, and D-mannuronate, L-guluronate, and UDP2 fractions are the minimal product types. Products are a series of small size-defined saturated oligosaccharide products from the nonreducing ends of single or different saturated sugar chains and yielding unsaturated products in distinct but restricted pattern. No substrates: chondroitin, chondroitin sulfate, dermantan sulfate B, hyaluronan, heparin, or heparin sulfate; poly(alpha-L-(1,4)-guluronate) -> 4-O-(4-deoxy-alpha-L-erythro-hex-4-enopyranuronosyl)-(1,4)-alpha-oligo(alpha-(1,4)-L-guluronate) (reaction of EC 4.2.2.11); poly(beta-D-mannuronate) -> 4-deoxy-alpha-L-erythro-hex-4-enopyranuronosyl-(1,4)-beta-oligo(beta-(1,4)-D-mannuronate)
Function: physiological function (deletion of the noncatalytic region of Aly1 causes weak changes of biochemical characteristics but increases the degradation proportions of small size-defined saturated D-mannuronate-enriched oligosaccharide substrates and unsaturated tetrasaccharide fractions without any size changes of degradable oligosaccharides)
Variants: T185N (NCR-truncated protein, mutant has lost its M-producing capability but retained the ability to yield L-guluronate units by almost completely degrading 2-aminobenzamide-labeled tetra(L-guluronate) chains. Mutant T185N can degrade 2-aminobenzamide-labeled penta(L-guluronate) and 2-aminobenzamide-labeled penta(D-mannuronate) fractions at greater proportions than wild-type)
Subunits: x * 50650, calculated from sequence
pH optimum: 6
Temperature optimum: 50 °C
pI: 4.2 (calculated from sequence)
pH stability: 5-8 (2 h, at least 80% residual activity)
Thermal stability: 40 °C (24 h, at least 60% residual activity)
Names used: Aly1

Yagi, H.; Fujise, A.; Itabashi, N.; Ohshiro, T. Purification and characterization of a novel alginate lyase from the marine bacterium Cobetia sp. NAP1 isolated from brown algae (2016), Biosci. Biotechnol. Biochem., 80, 2338-2346 .
Organisms: Cobetia sp. NAP1
Substrates and products: alginate -> algino-monosaccharides + algino-disaccharides; poly(alpha-(1,4)-L-guluronate) -> 4-O-(4-deoxy-alpha-L-erythro-hex-4-enopyranuronosyl)-(1,4)-alpha-oligo(alpha-(1,4)-L-guluronate) (reaction of EC 4.2.2.11); poly(beta-(1,4)-D-mannuronate) -> 4-deoxy-alpha-L-erythro-hex-4-enopyranuronosyl-(1,4)-beta-oligo(beta-(1,4)-D-mannuronate); poly(beta-(1,4)-D-mannuronate/alpha-(1,4)-L-guluronate) -> 4-deoxy-alpha-L-erythro-hex-4-enopyranuronosyl-(1,4)-beta-oligo(beta-(1,4)-D-mannuronate) + 4-O-(4-deoxy-alpha-L-erythro-hex-4-enopyranuronosyl)-(1,4)-alpha-oligo(alpha-(1,4)-L-guluronate)
Metals and ions: K+ (optimum activity at 0.25 M. At 2 M, about 70% residual activity); Na+ (optimum activity at 0.25 M. At 2 M, about 70% residual activity)
Inhibitors (-): Ca2+ (strong inhibition)
Localisation: soluble
Post-translational modification: proteolytic modification (sequence contains a signal peptide)
Subunits: x * 35000, SDS-PAGE, x * 35400, MALDI-TOF, x * 35700, calculated from sequence, mature protein
pH optimum: 8
pH range: 6-9 (at least 50% of maximum activity)
Temperature optimum: 45 °C
pI: 5 (calculated from sequence, mature protein)
Thermal stability: 70 °C (1 h, about 80% residual activity); 80 °C (15 min, about 30% residual activity)

Zhu, B.W.; Huang, L.S.; Tan, H.D.; Qin, Y.Q.; Du, Y.G.; Yin, H. Characterization of a new endo-type polyM-specific alginate lyase from Pseudomonas sp. (2015), Biotechnol. Lett., 37, 409-415 .
Organisms: Pseudomonas sp. E03
Protein: A0A0A1DZ36
Substrates and products: alginate -> unsaturated algino-oligosaccharides; enzyme mainly and endolytically depolymerizes polymannuronate by beta-elimination into oligosaccharides with degrees of polymerization of 2-5; poly(alpha-(1,4)-L-guluronate) -> 4-O-(4-deoxy-alpha-L-erythro-hex-4-enopyranuronosyl)-(1,4)-alpha-oligo(alpha-(1,4)-L-guluronate); poly(beta-(1,4)-D-mannuronate) -> 4-deoxy-alpha-L-erythro-hex-4-enopyranuronosyl-(1,4)-beta-oligo(beta-(1,4)-D-mannuronate)
Metals and ions: Ba2+ (1 mM, 116% of initial activity); Ca2+ (1 mM, 116% of initial activity); K+ (1 mM, 121% of initial activity); Mg2+ (1 mM, 126% of initial activity); Na+ (1 mM, 120% of initial activity); Zn2+ (1 mM, 114% of initial activity)
Activators (+): PMSF (1 mm, 126% of initial activity)
Inhibitors (-): Co2+ (1 mM, 59% of initial activity); Cu2+ (1 mM, 84% of initial activity); EDTA (1 mM, 75% of initial activity); Fe2+ (1 mM, 68% of initial activity); Mn2+ (1 mM, 32% of initial activity); SDS (1mM, 88% of initial activity); TritonX-100 (1 mM, 83% of initial activity); Tween 20 (1 mM, 75% of initial activity); Urea (1 mM, 86% of initial activity)
Specific activity: 222 µmol/min/mg (pH 8.0, 30°C)
Subunits: x * 40400, calculated from sequence, x * 40000, SDS-PAGE, recombinant His-tagged protein
pH optimum: 8
Temperature optimum: 30 °C
pH stability: 7-9
Thermal stability: 45 °C (stable below)
Purification: recombinant protein, purified using Ni-NTA Sepharose
Names used: AlgA

Qin, H.M.; Miyakawa, T.; Inoue, A.; Nishiyama, R.; Nakamura, A.; Asano, A.; Ojima, T.; Tanokura, M. Structural basis for controlling the enzymatic properties of polymannuronate preferred alginate lyase FlAlyA from the PL-7 family (2018), Chem. Commun. (Camb.), 54, 555-558 .
Organisms: Flavobacterium sp. UMI-01
Protein: A0A068PC91
Variants: D139A mutation in subsite +2, decrease in activity; K158F increase in activity under acidic conditions; K158H increase in activity under acidic conditions; K158L increase in activity under acidic conditions; K158N increase in activity under acidic conditions; K158W mutation increases the liberation of disaccharides and 4-deoxy-L-erythro-5-hexoseulose uronic acid but does not show complete exolytic activity. Decrease in optimum pH value; K158Y increase in activity under acidic conditions; S28D no change in specific activity toward alginate; S28E no change in specific activity toward alginate; T12K mutation in subsite +3, decrease in activity; T12K/T14Q/S28E/T70S/D139A mutation does not improve the poly(G) preference compared to wild-type; T12R mutation in subsite +3, decrease in activity; T14Q/N mutation in subsite +3, decrease in activity; T70S no change in specific activity toward alginate; T70S/D139A mutation decreases the relative activity of poly(alpha-1,4-L guluronate) toward poly(beta-1,4-D-mannuronate); Y233F mutant shows an increase in the relative activity of poly(alpha-1,4-L guluronate) or poly(alpha-1,4-L guluronate)/(beta-1,4-D-mannuronate) toward poly(beta-1,4-D-mannuronate); Y233F mutation in subsite +2, decrease in activity
Crystal structure: structure at 1.54 A resolution and modeling of binding of 4-deoxy-alpha-L-erythro-hex-4-enuronosyl-Gluc-Man-Gluc and Man-Gluc-Man
Names used: AlyA
pH Optimum: 6 6.8 mutant K158W; 6.8 8 wild-type

Zhu, B.; Ni, F.; Sun, Y.; Yao, Z. Expression and characterization of a new heat-stable endo-type alginate lyase from deep-sea bacterium Flammeovirga sp. NJ-04 (2017), Extremophiles, 21, 1027-1036 .
Organisms: Flammeovirga sp. NJ-04
Protein: A0A1Z2QRE2
Substrates and products: alginate -> unsaturated algino-oligosaccharides; enzyme shows high activities toward both poly(beta-D-mannuronate) and poly(alpha-L-guluronate), reactions of EC 4.2.2.3 and 4.2.2.11, respectively; poly(alpha-(1,4)-L-guluronate) -> 4-O-(4-deoxy-alpha-L-erythro-hex-4-enopyranuronosyl)-(1,4)-alpha-oligo(alpha-(1,4)-L-guluronate) (reaction of EC 4.2.2.11); poly(beta-(1,4)-D-mannuronate) -> 4-deoxy-alpha-L-erythro-hex-4-enopyranuronosyl-(1,4)-beta-oligo(beta-(1,4)-D-mannuronate)
KM: 0.48 mM for alginate (pH 7.0, 50°C); 0.94 mM for poly(alpha-(1,4)-L-guluronate) (pH 7.0, 50°C); 1.42 mM for poly(beta-(1,4)-D-mannuronate) (pH 7.0, 50°C)
kcat: 2.52 s-1 for poly(beta-(1,4)-D-mannuronate) (pH 7.0, 50°C); 3.37 s-1 for poly(alpha-(1,4)-L-guluronate) (pH 7.0, 50°C); 3.86 s-1 for alginate (pH 7.0, 50°C)
kcat/KM: 1.78 mM-1 s-1 for poly(beta-(1,4)-D-mannuronate) (pH 7.0, 50°C); 3.59 mM-1 s-1 for poly(alpha-(1,4)-L-guluronate) (pH 7.0, 50°C); 8.03 mM-1 s-1 for alginate (pH 7.0, 50°C)
Specific activity: 1487.6 µmol/min/mg (substrate poly(beta-(1,4)-D-mannuronate), pH 7.0, 50°C); 2604.9 µmol/min/mg (substrate poly(alpha-(1,4)-L-guluronate), pH 7.0, 50°C); 3343.7 µmol/min/mg (substrate alginate, pH 7.0, 50°C)
Subunits: x * 59000, calculated from sequence, without signal peptide
pH optimum: 7
Temperature optimum: 50 °C
pH stability: 6-9 (24 h, more than 50% residual activity)
Thermal stability: 50 °C (30 min, more than 80% residual activity)
Purification: recombinant enzyme purified on Ni-NTA sepharose

Chen, X.; Dong, S.; Xu, F.; Dong, F.; Li, P.; Zhang, X.; Zhou, B.; Zhang, Y.; Xie, B. Characterization of a new cold-adapted and salt-activated polysaccharide lyase family 7 alginate lyase from Pseudoalteromonas sp. SM0524 (2016), Front. Microbiol., 7, 1120 .
Organisms: Pseudoalteromonas sp. SM0524
Protein: B2LME8
Substrates and products: alginate -> unsaturated algino-oligosaccharides; poly(alpha-(1,4)-L-guluronate) -> 4-O-(4-deoxy-alpha-L-erythro-hex-4-enopyranuronosyl)-(1,4)-alpha-oligo(alpha-(1,4)-L-guluronate) (reaction of EC 4.2.2.11, about 15% of the activity with poly(beta-(1,4)-D-mannuronate)); poly(beta-(1,4)-D-mannuronate) -> 4-deoxy-alpha-L-erythro-hex-4-enopyranuronosyl-(1,4)-beta-oligo(beta-(1,4)-D-mannuronate)
Metals and ions: Ba2+ (2 mM, 130% of initial activity); Co2+ (2 mM, 148% of initial activity); Cu2+ (2 mM, 133% of initial activity); Mg2+ (2 mM, 146% of initial activity); Mn2+ (2 mM, 125% of initial activity); Na+ (activity in 0.5-1.2 M NaCl is sixfold higher than that in absence of NaCl. The Km value in 0.5 M NaCl decreases more than 20fold compared to that in absence of NaCl)
Inhibitors (-): Ni2+ (2 mM, 46% of initial activity)
Subunits: x * 37100, calculated from sequence, x * 40000, SDS-PAGE
pH optimum: 8.5
pH range: 7-9.5 (more than 70% of maximum activity)
Temperature optimum: 30 °C
Temperature range: 5 °C (19% of maximum activity)
Thermal stability: 30 °C (unstable above); 37 °C (melting temperature)
Cloning: expression in Escherichia coli
Names used: AlyPM

Peng, C.; Wang, Q.; Lu, D.; Han, W.; Li, F. A novel bifunctional endolytic alginate lyase with variable alginate-degrading modes and versatile monosaccharide-producing properties (2018), Front. Microbiol., 9, 167 .
Organisms: Flammeovirga sp. MY04
Protein: A0A1B1FUS6
Substrates and products: alginate -> unsaturated algino-oligosaccharides; poly(alpha-(1,4)-L-guluronate) -> 4-O-(4-deoxy-alpha-L-erythro-hex-4-enopyranuronosyl)-(1->4)-alpha-oligo(alpha-(1->4)-L-guluronate) (reaction of EC 4.2.2.11, about 15% of the activity with poly(beta-(1,4)-D-mannuronate)); poly(beta-(1,4)-D-mannuronate) -> 4-deoxy-alpha-L-erythro-hex-4-enopyranuronosyl-(1->4)-beta-oligo(beta-(1->4)-D-mannuronate)
KM: for alginate (Km value of wild-type 0.135 mg/ml, of mutant T282N 0.158 mg/ml, pH 6.0, 40°C); for poly(alpha-(1,4)-L-guluronate) (Km value of wild-type 0.706 mg/ml, of mutant T282N 1.224 mg/ml, pH 6.0, 40°C); for poly(beta-(1,4)-D-mannuronate) (Km value of wild-type 2.845 mg/ml, of mutant T282N 0.392 mg/ml, pH 6.0, 40°C)
Specific activity: 2025 µmol/min/mg (wild-type, pH 6.0, 40°C); 2920 µmol/min/mg (mutant T282N, pH 6.0, 40°C)
Variants: T282N (deletion of the noncatalytic region, 1.5fold increase in specific activity compared to wild-type)
Subunits: x * 60580, calculated from sequence
pI: 9.1 (calculated from sequence)
Thermal stability: 40 °C (wild-type, 2 h, less than 30% residual activity. Mutant T282N, 8 h, 50% residual activity)
Cloning: expression in Escherichia coli
Purification: purification using Ni-NTA column
Names used: Aly2; MY04_2544

Yu, Z.; Zhu, B.; Wang, W.; Tan, H.; Yin, H. Characterization of a new oligoalginate lyase from marine bacterium Vibrio sp. (2018), Int. J. Biol. Macromol., 112, 937-942 .
Organisms: Vibrio sp. W13
Protein: A0A0F7KQI4
Substrates and products: alginate -> unsaturated algino-oligosaccharides; poly(alpha-(1,4)-L-guluronate) -> 4-O-(4-deoxy-alpha-L-erythro-hex-4-enopyranuronosyl)-(1,4)-alpha-oligo(alpha-(1,4)-L-guluronate) (reaction of EC 4.2.2.11); poly(beta-(1,4)-D-mannuronate) -> 4-deoxy-alpha-L-erythro-hex-4-enopyranuronosyl-(1,4)-beta-oligo(beta-(1,4)-D-mannuronate)
Metals and ions: Na+ (50 mM, 124% of initial activity)
Inhibitors (-): Ca2+ (1 mM, 18% of initial activity); Co2+ (1 mM, 71% of initial activity); Cu2+ (1 mM, 71% of initial activity); EDTA (1 mM, 46% of initial activity); Mn2+ (1 mM, 75% of initial activity); SDS (1 mM, 23% of initial activity)
Specific activity: 7.43 µmol/min/mg (substrate poly(alpha-(1,4)-L-guluronate), pH 7.0, 30°C); 12.31 µmol/min/mg (substrate poly(beta-(1,4)-D-mannuronate), pH 7.0, 30°C); 21.14 µmol/min/mg (substrate alginate, pH 7.0, 30°C)
Subunits: x * 81020, calculated from sequence, x * 81000, SDS-PAGE
pI: 5 (calculated from sequence)
Cloning: expression in Escheriochia coli
Names used: Oal17A

Zhu, B.; Ni, F.; Ning, L.; Sun, Y.; Yao, Z. Cloning and characterization of a new pH-stable alginate lyase with high salt tolerance from marine Vibrio sp. NJ-04 (2018), Int. J. Biol. Macromol., 115, 1063-1070 .
Organisms: Vibrio sp. NJ-04
Protein: A0A1Z2QRD5
Substrates and products: alginate -> unsaturated algino-oligosaccharides; poly(alpha-(1,4)-L-guluronate) -> 4-O-(4-deoxy-alpha-L-erythro-hex-4-enopyranuronosyl)-(1,4)-alpha-oligo(alpha-(1,4)-L-guluronate) (reaction of EC 4.2.2.11); poly(beta-(1,4)-D-mannuronate) -> 4-deoxy-alpha-L-erythro-hex-4-enopyranuronosyl-(1,4)-beta-oligo(beta-(1,4)-D-mannuronate)
Metals and ions: Ca2+ (1 mM, 125% of initial activity); Cu2+ (1 mM, 18% of initial activity); K+ (1 mM, 136% of initial activity)
Inhibitors (-): Fe2+ (1 mM, 70% of initial activity); Zn2+ (1 mM, 57% of initial activity)
KM: 0.24 mM for poly(alpha-(1,4)-L-guluronate) (pH 8.0, 40°C); 0.49 mM for alginate (pH 8.0, 40°C); 0.86 mM for poly(beta-(1,4)-D-mannuronate) (pH 8.0, 40°C)
kcat: 29 s-1 for poly(alpha-(1,4)-L-guluronate) (pH 8.0, 40°C); 59 s-1 for alginate (pH 8.0, 40°C); 77 s-1 for poly(beta-(1,4)-D-mannuronate) (pH 8.0, 40°C)
kcat/KM: 89.5 mM-1 s-1 for poly(beta-(1,4)-D-mannuronate) (pH 8.0, 40°C); 120.4 mM-1 s-1 for alginate (pH 8.0, 40°C); 120.8 mM-1 s-1 for poly(alpha-(1,4)-L-guluronate) (pH 8.0, 40°C)
Specific activity: 2043 µmol/min/mg (substrate poly(beta-(1,4)-D-mannuronate), pH 7.0, 40°C); 2416 µmol/min/mg (substrate alginate, pH 7.0, 40°C); 3359 µmol/min/mg (substrate poly(alpha-(1,4)-L-guluronate), pH 7.0, 40°C)
Subunits: x * 50190, calculated from sequence, x * 50000, SDS-PAGE
pH optimum: 7
pH range: 4-10 (more than 80% of maximum activity)
Temperature optimum: 40 °C
Cloning: expression in Escherichia coli

Zhu, B.; Tan, H.; Qin, Y.; Xu, Q.; Du, Y.; Yin, H. Characterization of a new endo-type alginate lyase from Vibrio sp. W13 (2015), Int. J. Biol. Macromol., 75, 330-337 .
Organisms: Vibrio sp. W13
Protein: A0A0A1DYR7
Substrates and products: alginate -> unsaturated algino-oligosaccharides; AlgB mainly releases oligosaccharides with a degree of polymersiation of 2-5 from the different kinds of substrates in an endolytic manner; poly(alpha-(1,4)-L-guluronate) -> 4-O-(4-deoxy-alpha-L-erythro-hex-4-enopyranuronosyl)-(1,4)-alpha-oligo(alpha-(1,4)-L-guluronate) (reaction of EC 4.2.2.11); poly(beta-(1,4)-D-mannuronate) -> 4-deoxy-alpha-L-erythro-hex-4-enopyranuronosyl-(1,4)-beta-oligo(beta-(1,4)-D-mannuronate); poly(beta-(1,4)-D-mannuronate/alpha-(1,4)-L-guluronate) -> 4-deoxy-alpha-L-erythro-hex-4-enopyranuronosyl-(1,4)-beta-oligo(beta-(1,4)-D-mannuronate) + 4-O-(4-deoxy-alpha-L-erythro-hex-4-enopyranuronosyl)-(1,4)-alpha-oligo(alpha-(1,4)-L-guluronate)
Metals and ions: Ca2+ (1 mM, 135% of initial activity); Co2+ (1 mM, 156% of initial activity); Fe2+ (1 mM, 148% of initial activity); Na+ (optimum concentration 0.3 M, about 2fold increase in activity compared to absence of NaCl)
Inhibitors (-): Ba2+ (1 mM, 80% of initial activity); Cu2+ (1 mM, 81% of initial activity); Mn2+ (1 mM, 75% of initial activity); Zn2+ (1 mM, 66% of initial activity)
KM: for poly(beta-(1,4)-D-mannuronate/alpha-(1,4)-L-guluronate) (Km value 0.50 mg/ml, pH 8.0, 30°C); for alginate (Km value 0.67 mg/ml, pH 8.0, 30°C); for poly(alpha-(1,4)-L-guluronate) (Km value 1.04 mg/ml, pH 8.0, 30°C); for poly(beta-(1,4)-D-mannuronate) (Km value 6.9 mg/ml, pH 8.0, 30°C)
Specific activity: 457 µmol/min/mg (pH 8.0, 30°C)
Subunits: x * 54120, calculated from sequence, x * 55050, SDS-PAGE, mature enzyme
pH optimum: 7
Temperature optimum: 30 °C
pI: 4.9
Thermal stability: 40 °C (30 min, about 60% residual activity)
Cloning: expression in Escherichia coli
Purification: recombinant protein, purified by Ni-NTA Sepharose affinity chromatography
Names used: AlgB

Tavafi, H.; Abdi-Ali, A.; Ghadam, P.; Gharavi, S. Screening of alginate lyase-producing bacteria and optimization of media compositions for extracellular alginate lyase production (2017), Iran. Biomed. J., 21, 48-56 .
Organisms: Bacillus sp. TAG8
Protein: A0A0H3WC39
Substrates and products: acetylated alginate -> acetylated algino-oligosaccharides; alginate -> unsaturated algino-oligosaccharides
Function: physiological function (Bacillus sp. TAG8 is able to utilize alginate as a sole carbon source)
Expression: up-regulated (expression is induced by an increase in sodium alginate concentration and also by the addition of 0.2-0.3 M NaCl)
pH optimum: 8.3 (assay at)
Temperature optimum: 30 °C (assay at)

Yagi, H.; Fujise, A.; Itabashi, N.; Ohshiro, T. Characterization of a novel endo-type alginate lyase derived from Shewanella sp. YH1 (2018), J. Biochem., 163, 341-350 .
Organisms: Shewanella sp. YH1
Substrates and products: alginate -> unsaturated algino-oligosaccharides; alginate -> unsaturated algino-oligosaccharides (about 50% of the activity with poly(alpha-1,4-L-guluronate)); poly(alpha-1,4-L-guluronate) -> 4-O-(4-deoxy-alpha-L-erythro-hex-4-enopyranuronosyl)-(1,4)-alpha-oligo(alpha-(1,4)-L-guluronate) (reaction of EC 4.2.2.11); poly(beta-1,4-D-mannuronate) -> 4-deoxy-alpha-L-erythro-hex-4-enopyranuronosyl-(1,4)-beta-oligo(beta-(1,4)-D-mannuronate) (about 20% of the activity with poly(alpha-1,4-L-guluronate)); poly(beta-1,4-D-mannuronate/alpha-1,4-L-guluronate) -> 4-deoxy-alpha-L-erythro-hex-4-enopyranuronosyl-(1,4)-beta-oligo(beta-(1,4)-D-mannuronate) + 4-O-(4-deoxy-alpha-L-erythro-hex-4-enopyranuronosyl)-(1,4)-alpha-oligo(alpha-(1,4)-L-guluronate) (about 30% of the activity with poly(alpha-1,4-L-guluronate))
Inhibitors (-): Al3+ (1 mM, 59% residual activity); Ba2+ (1 mM, 13% residual activity); Ca2+ (1 mM, 36% residual activity); Co2+ (1 mM, 12% residual activity); Cu2+ (1 mM, 8% residual activity); EDTA (1 mM, 8% residual activity); Fe3+ (1 mM, 60% residual activity); Mn2+ (1 mM, 8% residual activity); enzymatic activity is about two times higher in phosphate buffer than in Tris buffer; N-bromosuccinimide (1 mM, no residual activity); Ni2+ (1 mM, 20% residual activity)
Subunits: x * 35000, SDS-PAGE, x * 36376, calculated from sequence
pH optimum: 8
pH range: 7-9 (at least 70% of maximum activity)
Temperature optimum: 45 °C
pI: 6 (calculated from sequence)
Cloning: expression in Escherichia coli
Purification: native and recombinant protein
Renaturation: enzyme is not thermotolerant, but can refold to its active form following an almost complete denaturation at approximately 60°C

Inoue, A.; Anraku, M.; Nakagawa, S.; Ojima, T. Discovery of a novel alginate lyase from Nitratiruptor sp. SB155-2 thriving at deep-sea hydrothermal vents and identification of the residues responsible for its heat stability (2016), J. Biol. Chem., 291, 15551-15563 .
Organisms: Nitratiruptor sp. SB155-2
Protein: A6Q1E0
Substrates and products: alginate -> unsaturated algino-oligosaccharides (about 30% of the activity with poly(beta-1,4-D-mannuronate)); poly(alpha-1,4-L-guluronate) -> 4-O-(4-deoxy-alpha-L-erythro-hex-4-enopyranuronosyl)-(1->4)-alpha-oligo(alpha-(1->4)-L-guluronate) (about 5% of the activity with poly(beta-1,4-D-mannuronate), reaction of EC 4.2.2.11); poly(beta-1,4-D-mannuronate) -> 4-deoxy-alpha-L-erythro-hex-4-enopyranuronosyl-(1->4)-beta-oligo(beta-(1->4)-D-mannuronate) (prefered substrate); poly(beta-1,4-D-mannuronate/alpha-1,4-L-guluronate) -> 4-deoxy-alpha-L-erythro-hex-4-enopyranuronosyl-(1->4)-beta-oligo(beta-(1->4)-D-mannuronate) + 4-O-(4-deoxy-alpha-L-erythro-hex-4-enopyranuronosyl)-(1->4)-alpha-oligo(alpha-(1->4)-L-guluronate) (about 30% of the activity with poly(beta-1,4-D-mannuronate))
Metals and ions: Na+ (0.8-1.4 M NaCl required for maximum activity)
Inhibitors (-): Fe2+ (1 mM, 69% inhibition); Fe3+ (1 mM, 86% inhibition); Pb2+ (1 mM, 82% inhibition); Sn2+ (1 mM, 85% inhibition)
Specific activity: 1620 µmol/min/mg (substrate poly(beta-1,4-D-mannuronate), pH 6.0, 70°C)
Variants: introduction of two cysteines based on homology modeling using Pseudomonas aeruginosa alginate lyase PA1167 as the template enhances heat stability
Subunits: monomer (1 * 26692, calculated from sequence, 1 * 29000, SDS-PAGE)
Molecular weight: 27000 Da (PAGE)
pH optimum: 6
pH range: 5-6.5 (more than 80% of maximum activity)
Temperature optimum: 70 °C
Thermal stability: heat stability is decreased in the presence of 5 mM dithiotreitol, and residues Cys80 and Cys232 are responsible for heat stability but not lyase activity; 67 °C (30 min, 50% loss of activity)
Cloning: expression in Escherichia coli
Names used: NIS_0185

Qin, H.M.; Miyakawa, T.; Inoue, A.; Nishiyama, R.; Nakamura, A.; Asano, A.; Sawano, Y.; Ojima, T.; Tanokura, M. Structure and polymannuronate specificity of a eukaryotic member of polysaccharide lyase family 14 (2017), J. Biol. Chem., 292, 2182-2190 .
Organisms: Aplysia kurodai
Protein: AkAly30 (E7FLQ2)
Substrates and products: alginate -> unsaturated algino-oligosaccharides; poly(alpha-(1,4)-L-guluronate) -> 4-O-(4-deoxy-alpha-L-erythro-hex-4-enopyranuronosyl)-(1,4)-alpha-oligo(alpha-(1,4)-L-guluronate) (reaction of EC 4.2.2.11); poly(beta-(1,4)-D-mannuronate) -> 4-deoxy-alpha-L-erythro-hex-4-enopyranuronosyl-(1,4)-beta-oligo(beta-(1,4)-D-mannuronate); poly(beta-(1,4)-D-mannuronate/alpha-(1,4)-L-guluronate) -> 4-deoxy-alpha-L-erythro-hex-4-enopyranuronosyl-(1,4)-beta-oligo(beta-(1,4)-D-mannuronate) + 4-O-(4-deoxy-alpha-L-erythro-hex-4-enopyranuronosyl)-(1,4)-alpha-oligo(alpha-(1,4)-L-guluronate)
KM: for poly(beta-(1,4)-D-mannuronate) (Km value 0.79 mg/ml, wild-type, pH 7.0, 30°C); for alginate (Km value 0.95 mg/ml, wild-type, pH 7.0, 30°C); for poly(beta-(1,4)-D-mannuronate/alpha-(1,4)-L-guluronate) (Km value 68.8 mg/ml, wild-type, pH 7.0, 30°C)
Specific activity: 0.01 µmol/min/mg (substrate poly(alpha-(1,4)-L-guluronate), mutant G118N, pH 7.0, 30°C); 0.03 µmol/min/mg (substrate poly(alpha-(1,4)-L-guluronate), mutant C115A/C124G, pH 7.0, 30°C); 0.08 µmol/min/mg (substrate poly(beta-(1,4)-D-mannuronate/alpha-(1,4)-L-guluronate), mutant G118N, pH 7.0, 30°C); 0.11 µmol/min/mg (substrate alginate, mutant Y142F, pH 7.0, 30°C); 0.16 µmol/min/mg (substrate poly(alpha-(1,4)-L-guluronate), wild-type, pH 7.0, 30°C); 0.18 µmol/min/mg (substrate poly(beta-(1,4)-D-mannuronate), mutant G118N, pH 7.0, 30°C); 0.22 µmol/min/mg (substrate alginate, mutant Y140F, pH 7.0, 30°C); 0.31 µmol/min/mg (substrate alginate, mutant G118N, pH 7.0, 30°C); 0.83 µmol/min/mg (substrate poly(beta-(1,4)-D-mannuronate/alpha-(1,4)-L-guluronate), mutant C115A/C124G, pH 7.0, 30°C); 2.2 µmol/min/mg (substrate poly(beta-(1,4)-D-mannuronate/alpha-(1,4)-L-guluronate), wild-type, pH 7.0, 30°C); 6 µmol/min/mg (substrate alginate, mutant C115A/C124G, pH 7.0, 30°C); 6.8 µmol/min/mg (substrate poly(beta-(1,4)-D-mannuronate), mutant C115A/C124G, pH 7.0, 30°C); 17.4 µmol/min/mg (substrate alginate, wild-type, pH 7.0, 30°C); 33 µmol/min/mg (substrate poly(beta-(1,4)-D-mannuronate), wild-type, pH 7.0, 30°C)
Variants: C115A/C124G (strong loss of activity); G118N (almost complete loss of activity); Y140F (mutation in active site residue, 1.3% of wild-type activity); Y142F (mutation in active site residue, 0.6% of wild-type activity)
Crystal structure: crystal structure at 1.77 A resolution and putative substrate-binding model. The enzyme adopts a beta-jelly roll fold at the core of the structure and residues Lys99, Tyr140, and Tyr142 form catalytic residues in the active site
Names used: Aly30

Zhang, Q.; Li, Y.; Wang, L. Characterization of an alginate lyase, from abalone and its expression in Escherichia coli (2018), J. Food Sci. Biotechnol., 37, 632-638 .
Organisms: Haliotis discus discus
Protein: A0A0H3W5S4
Substrates and products: alginate -> unsaturated algino-oligosaccharides; no substrate: poly(alpha-1,4-L-guluronate); poly(beta-1,4-D-mannuronate) -> 4-deoxy-alpha-L-erythro-hex-4-enopyranuronosyl-(1,4)-beta-oligo(beta-(1,4)-D-mannuronate)
KM: for alginate (Km value 1.71 mg/ml, pH 8.0, 35°C)
Specific activity: 644.6 µmol/min/mg (pH 8.0, 35°C)
Source tissue: hepatopancreas
Subunits: x * 32000, SDS-PAGE
Cloning: expression in Escherichia coli
Names used: AlgI

Zhu, B.; Ning, L.; Jiang, Y.; Ge, L. Biochemical characterization and degradation pattern of a novel endo-type bifunctional alginate lyase AlyA from marine bacterium Isoptericola halotolerans (2018), Mar. Drugs, 16, 258 .
Organisms: Isoptericola halotolerans, Isoptericola halotolerans NJ-05
Protein: A0A346FH09 [Isoptericola halotolerans, Isoptericola halotolerans NJ-05]
Substrates and products: alginate -> unsaturated algino-oligosaccharides [Isoptericola halotolerans, Isoptericola halotolerans NJ-05]; poly(alpha-(1,4)-L-guluronic acid) -> 4-O-(4-deoxy-alpha-L-erythro-hex-4-enopyranuronosyl)-(1,4)-alpha-oligo(alpha-(1,4)-L-guluronate) (reaction of EC 4.2.2.11) [Isoptericola halotolerans, Isoptericola halotolerans NJ-05]; poly(beta-(1,4)-D-mannuronic acid) -> 4-deoxy-alpha-L-erythro-hex-4-enopyranuronosyl-(1,4)-beta-oligo(beta-(1,4)-D-mannuronate) [Isoptericola halotolerans, Isoptericola halotolerans NJ-05]
Metals and ions: Ca2+ (1 mM, 174% of initial activity, 10 mM, 135% of initial activity) [Isoptericola halotolerans]; Mg2+ (1 mM, 168% of initial activity, 10 mM, 119% of initial activity) [Isoptericola halotolerans]; Na+ (100 mM, 126% of initial activity, 500 mM, 203% of initial activity) [Isoptericola halotolerans]
Inhibitors (-): Co2+ (10 mM, 75% of initial activity) [Isoptericola halotolerans]; Cu2+ (1 mM, 65% of initial activity) [Isoptericola halotolerans]; Fe3+ (1 mM, 88% of initial activity) [Isoptericola halotolerans]; Ni2+ (1 mM, 87% of initial activity) [Isoptericola halotolerans]; Zn2+ (1 mM, 91% of initial activity) [Isoptericola halotolerans]
KM: 3.2 mM for poly(alpha-(1,4)-L-guluronic acid) (pH 7.5, 55°C) [Isoptericola halotolerans]; 5.6 mM for alginate (pH 7.5, 55°C) [Isoptericola halotolerans]; 6.7 mM for poly(beta-(1,4)-D-mannuronic acid) (pH 7.5, 55°C) [Isoptericola halotolerans]
kcat: 24.8 s-1 for poly(alpha-(1,4)-L-guluronic acid) (pH 7.5, 55°C) [Isoptericola halotolerans]; 26.9 s-1 for poly(beta-(1,4)-D-mannuronic acid) (pH 7.5, 55°C) [Isoptericola halotolerans]; 45.9 s-1 for alginate (pH 7.5, 55°C) [Isoptericola halotolerans]
kcat/KM: 4 mM-1 s-1 for poly(beta-(1,4)-D-mannuronic acid) (pH 7.5, 55°C) [Isoptericola halotolerans]; 7.6 mM-1 s-1 for poly(alpha-(1,4)-L-guluronic acid) (pH 7.5, 55°C) [Isoptericola halotolerans]; 8.2 mM-1 s-1 for alginate (pH 7.5, 55°C) [Isoptericola halotolerans]
Specific activity: 7658 µmol/min/mg (substrate poly(beta-(1,4)-D-mannuronic acid), pH 7.5, 55°C) [Isoptericola halotolerans]; 7985 µmol/min/mg (substrate alginate, pH 7.5, 55°C) [Isoptericola halotolerans]; 8643 µmol/min/mg (substrate poly(alpha-(1,4)-L-guluronic acid), pH 7.5, 55°C) [Isoptericola halotolerans]
Subunits: x * 25320, calculated from sequence, including His-tag [Isoptericola halotolerans]
pH optimum: 7.5 [Isoptericola halotolerans]
Temperature optimum: 55 °C [Isoptericola halotolerans]
pH stability: 5.5-9 (24 h, more than 60% resiudal activity) [Isoptericola halotolerans]
Thermal stability: 40 °C (30 min, 80% residual activity) [Isoptericola halotolerans]
Names used: AlyA [Isoptericola halotolerans]